GDP-D-glycero-α-D-manno-heptose biosynthesis

Organisms with evidence: Escherichia coli str. K-12 substr. MG1655, Aneurinibacillus thermoaerophilus
Source: MetaCyc
The source copy stores no step order; order and directions below are inferred from shared metabolites.

Identifier: PWY-6478
Synonyms: GDP-D-glycero-α-D-manno-heptose biosynthesis
Pathway class: GDP-sugar Biosynthesis
Expected taxonomic range: Bacteria
Key reactions: D-glycero-D-alpha-manno-heptose 1-phosphate guanylyltransferase

Reaction steps:
1. D-sedoheptulose 7-phosphate => D-glycero-D-manno-heptose 7-phosphate (EC 5.3.1.28; RXN0-4301)
   enzyme: D-sedoheptulose 7-phosphate isomerase [Escherichia coli], encoded by gmhA (b0222); located in cytosol
   enzyme: D-sedoheptulose 7-phosphate isomerase [Aneurinibacillus thermoaerophilus], encoded by gmhA (Q9AGY7)
2. D-glycero-D-manno-heptose 7-phosphate + ATP => D-glycero-α-D-manno-heptose 1,7-bisphosphate + ADP + H+ (EC 2.7.1.168; RXN-11364)
   enzyme: D-glycero-α-D-manno-heptose-7-phosphate kinase [Aneurinibacillus thermoaerophilus], encoded by hddA (Q9AGY8)
3. D-glycero-α-D-manno-heptose 1,7-bisphosphate + H2O => D-glycero-α-D-manno-heptose 1-phosphate + phosphate (EC 3.1.3.83; RXN-11365)
   enzyme: D-glycero-α-D-manno-heptose 1,7-bisphosphate 7-phosphatase [Aneurinibacillus thermoaerophilus], encoded by gmhB (Q9AGY5)
4. H+ + D-glycero-α-D-manno-heptose 1-phosphate + GTP => GDP-D-glycero-α-D-manno-heptose + diphosphate (EC 2.7.7.71; RXN-11363)
   enzyme: D-glycero-D-α-manno-heptose 1-phosphate guanylyltransferase [Aneurinibacillus thermoaerophilus], encoded by hddC (Q9AGY6)

Genes (4): gmhA, hddA, gmhB, hddC
